MNXR145732: Muconate cycloisomerase

Reaction: Mucolactone = Cis,cis-Muconate
Not balanced or not checked.
Compounds:
- Mucolactone (MNXM726704; biggM:mucl)
- Cis,cis-Muconate (MNXM726950; biggM:ccmuac)
EC numbers: 5.5.1.1 (muconate cycloisomerase)

The same reaction in each source database:
- BiGG MUCCYCI (Muconate cycloisomerase): Mucolactone = H+ + Cis,cis-Muconate
